Organism: Shewanella loihica (strain ATCC BAA-1088 / PV-4)

Sub-pathway: acetyl-CoA from acetate
Step 1 of 2: Acetate kinase, gene ackA (Shew_2393), UniProt A3QFL1, EC 2.7.2.1
  acetate + ATP = acetyl phosphate + ADP [RHEA:11352]
  Cofactors: Mg(2+), Mn(2+)
  Location: Cytoplasm
  Function: Catalyzes the formation of acetyl phosphate from acetate and ATP. Can also catalyze the reverse reaction.
  Evidence for the pathway: by sequence model

Pathway: acetyl-CoA biosynthesis (metabolic intermediate biosynthesis) in Shewanella loihica (strain ATCC BAA-1088 / PV-4).
